Pathway figure: Model showing arterial, venous, and lymphatic cell fate specification in the developing embryos
Paper: Coup d'Etat: An Orphan Takes Control. Fu-Jung Lin, et al. Endocr Rev. 2011 Jun;32(3):404-421. PMC3365794, F2
Text mining of the figure suggests these Homo sapiens genes: SOX18, JAG1, PROX1, HEY, EPHB4, NRP2

Caption: Model showing arterial, venous, and lymphatic cell fate specification in the developing embryos. In an arterial-fated angioblast, upon VEGF stimulation, the VEGFR-2/Np-1 signaling activates Notch signaling pathway, leading to the induction of arterial marker EphrinB2 and the establishment of arterial phenotype. In contrast, COUP-TFII promotes venous cell fate by suppressing the expression of Np-1 and Notch signaling molecules in a venous-fated angioblast. As development proceeds, a subset of Sox18 and COUP-TFII-expressing venous endothelial cells turn on Prox1 expression, thus inducing the activation of VEGFR-3/Nrp2 signaling. Both COUP-TFII and Prox1 are required for suppressing blood endothelial cell fate and promoting lymphatic endothelial cell fate. [Adapted from a model presented in Kume T: Histol Histopathol 25:637–646, 2010 ().]
